Receptor: H2-K1|H2-D1|H2-Q4|H2-Q7|H2-Q10
Organism: Mus musculus

Ligands in cell-cell communication lists:
- Klra3 (Killer cell lectin-like receptor 3): listed by Baccin 2020; membrane ligand; curators' verdict: correct; KEGG map 04650
- Klra4 (Killer cell lectin-like receptor 4): listed by Baccin 2020; membrane ligand; curators' verdict: correct; KEGG map 04650
- Klra6 (Killer cell lectin-like receptor 6): listed by Baccin 2020; membrane ligand; curators' verdict: correct; KEGG map 04650
- Klra7 (Killer cell lectin-like receptor 7): listed by Baccin 2020; membrane ligand; curators' verdict: correct; KEGG map 04650
- Klra8 (Killer cell lectin-like receptor 8): listed by Baccin 2020; membrane ligand; curators' verdict: correct; KEGG map 04650